iSSON_1240: tRNA Charging
Organism: Shigella sonnei Ss046
22 reactions and 23 genes.

1. Alanyl-tRNA synthetase, EC 6.1.1.7
   L-Alanine + ATP + TRNA(Ala) → L-Alanyl-tRNA(Ala) + AMP + Diphosphate  (cytosol)
   Genes: alaS [SSON_2841]
   MetaNetX MNXR95701

2. Arginyl-tRNA synthetase, EC 6.1.1.19
   L-Arginine + ATP + TRNA(Arg) → AMP + L-Arginyl-tRNA(Arg) + Diphosphate  (cytosol)
   Genes: argS [SSON_1242]
   KEGG R03646; MetaNetX MNXR95950

3. Asparaginyl-tRNA synthetase, EC 6.1.1.22
   L-Asparagine + ATP + TRNA Asn → AMP + L-Asparaginyl-tRNA(Asn) + Diphosphate  (cytosol)
   Genes: asnS [SSON_0933]
   KEGG R03648; MetaNetX MNXR96064

4. Aspartyl-tRNA synthetase, EC 6.1.1.12, 6.1.1.23
   L-Aspartate + ATP + TRNA(Asp) → AMP + L-Aspartyl-tRNA(Asp) + Diphosphate  (cytosol)
   Genes: aspS [SSON_1275]
   KEGG R05577; MetaNetX MNXR96101

5. Cysteinyl-tRNA synthetase, EC 6.1.1.16, 6.1.1.15
   ATP + L-Cysteine + TRNA(Cys) → AMP + L-Cysteinyl-tRNA(Cys) + Diphosphate  (cytosol)
   Genes: cysS [SSON_0492]
   KEGG R03650; MetaNetX MNXR97018

6. Glycyl-tRNA synthetase, EC 6.1.1.14
   ATP + Glycine + TRNA(Gly) → AMP + Glycyl-tRNA(Gly) + Diphosphate  (cytosol)
   Genes: glyS [SSON_3830] and glyQ [SSON_3829]
   KEGG R03654; MetaNetX MNXR100365

7. Glutaminyl-tRNA synthetase, EC 6.1.1.18
   ATP + L-Glutamine + TRNA(Gln) → AMP + L-Glutaminyl-tRNA(Gln) + Diphosphate  (cytosol)
   Genes: glnS [SSON_0634]
   KEGG R03652; MetaNetX MNXR100257

8. Histidyl-tRNA synthetase, EC 6.1.1.21
   ATP + L-Histidine + TRNA(His) → AMP + L-Histidyl-tRNA(His) + Diphosphate  (cytosol)
   Genes: hisS [SSON_2596]
   KEGG R03655; MetaNetX MNXR100643

9. Isoleucyl-tRNA synthetase, EC 6.1.1.5
   ATP + L-Isoleucine + TRNA(Ile) → AMP + L-Isoleucyl-tRNA(Ile) + Diphosphate  (cytosol)
   Genes: ileS [SSON_0031]
   KEGG R03656; MetaNetX MNXR100820

10. Leucyl-tRNA synthetase, EC 6.1.1.4
   ATP + L-Leucine + TRNA(Leu) → AMP + L-Leucyl-tRNA(Leu) + Diphosphate  (cytosol)
   Genes: leuS [SSON_0596]
   KEGG R03657; MetaNetX MNXR101053

11. Lysyl-tRNA synthetase, EC 6.1.1.6
   ATP + L-Lysine + TRNA(Lys) → AMP + L-Lysine-tRNA (Lys) + Diphosphate  (cytosol)
   Genes: lysS [SSON_3043]
   KEGG R03658; MetaNetX MNXR101264

12. Methionyl-tRNA synthetase, EC 6.1.1.10
   ATP + L-Methionine + TRNA(Met) → AMP + L-Methionyl-tRNA (Met) + Diphosphate  (cytosol)
   Genes: metG [SSON_2163]
   KEGG R03659; MetaNetX MNXR101488

13. Methionyl-tRNA formyltransferase, EC 2.1.2.9
   10-Formyltetrahydrofolate + L-Methionyl-tRNA (Met) → N-Formylmethionyl-tRNA + H+ + 5,6,7,8-Tetrahydrofolate  (cytosol)
   Genes: fmt [SSON_3428]
   KEGG R03940; MetaNetX MNXR99604

14. Phenylalanyl-tRNA synthetase, EC 6.1.1.20
   ATP + L-Phenylalanine + TRNA(Phe) → AMP + L-Phenylalanyl-tRNA(Phe) + Diphosphate  (cytosol)
   Genes: pheT [SSON_1445] and pheS [SSON_1444]
   KEGG R03660; MetaNetX MNXR102634

15. Prolyl-tRNA synthetase, EC 6.1.1.15
   ATP + L-Proline + TRNA(Pro) → AMP + Diphosphate + L-Prolyl-tRNA(Pro)  (cytosol)
   Genes: proS [SSON_0208]
   KEGG R03661; MetaNetX MNXR103208

16. Seryl-tRNA synthetase, EC 6.1.1.11
   ATP + L-Serine + TRNA(Ser) → AMP + Diphosphate + L-Seryl-tRNA(Ser)  (cytosol)
   Genes: serS [SSON_0894]
   KEGG R03662; MetaNetX MNXR104350

17. Seryl-tRNA synthetase (selenocystein), EC 6.1.1.11
   ATP + L-Serine + TRNA(SeCys) → AMP + Diphosphate + L-Seryl-tRNA(Sec)  (cytosol)
   Genes: serS [SSON_0894]
   MetaNetX MNXR104309

18. Selenocysteine synthase, EC 2.9.1.1
   Selenophosphate + L-Seryl-tRNA(Sec) → H+ + Phosphate + L-Selenocysteinyl-tRNA(Sec)  (cytosol)
   Genes: selA [SSON_3817]
   KEGG R08219; MetaNetX MNXR104314

19. Tryptophanyl-tRNA synthetase, EC 6.1.1.2
   ATP + TRNA(Trp) + L-Tryptophan → AMP + Diphosphate + L-Tryptophanyl-tRNA(Trp)  (cytosol)
   Genes: trpS [SSON_3515]
   KEGG R03664; MetaNetX MNXR104948

20. Tyrosyl-tRNA synthetase, EC 6.1.1.1
   ATP + TRNA(Tyr) + L-Tyrosine → AMP + Diphosphate + L-Tyrosyl-tRNA(Tyr)  (cytosol)
   Genes: tyrS [SSON_1519]
   KEGG R02918; MetaNetX MNXR105001

21. Valyl-tRNA synthetase, EC 6.1.1.9
   ATP + TRNA(Val) + L-Valine → AMP + Diphosphate + L-Valyl-tRNA(Val)  (cytosol)
   Genes: valS [SSON_4443]
   KEGG R03665; MetaNetX MNXR105186

22. Threonyl-tRNA synthetase, EC 6.1.1.3
   ATP + L-Threonine + TRNA(Thr) → AMP + Diphosphate + L-Threonyl-tRNA(Thr)  (cytosol)
   Genes: thrS [SSON_1439]
   KEGG R03663; MetaNetX MNXR104848